iEC1349_Crooks: Transport
Organism: Escherichia coli ATCC 8739
26 reactions and 8 genes.
The model file names no subsystems; reactions are grouped by the subsystem or pathway that their identifiers have in BiGG, VMH, KEGG or MetaCyc, so a group may be only a fragment of its pathway.

1. DsbA protein reoxidation reaction (anaerobic) (DSBAO2)
   Periplasmic protein disulfide isomerase I (reduced) [periplasm] + Menaquinone 8 [cytosol] → Periplasmic protein disulfide isomerase I (oxidized) [periplasm] + Menaquinol 8 [cytosol]
   Genes: ECOLC_RS22395 and ECOLC_RS13085

2. DsbA protein reoxidation reaction (aerobic) (DSBAO1)
   Periplasmic protein disulfide isomerase I (reduced) [periplasm] + Ubiquinone-8 [cytosol] → Periplasmic protein disulfide isomerase I (oxidized) [periplasm] + Ubiquinol-8 [cytosol]
   Genes: ECOLC_RS22395 and ECOLC_RS13085

3. Phenylacetic acid transport (PACt)
   Phenylacetic acid [periplasm] → Phenylacetic acid [cytosol]

4. 3 Nitrotyramine transport via diffusion  extracellular to periplasm (3ntymex)
   3 Nitrotyramine [extracellular space] ⇌ 3 Nitrotyramine [periplasm]

5. 4 hydroxy 3 nitrophenylacetaldehyde reversible transport via proton symport  periplasm (4H3NPACALDt2rpp)
   4 Hydroxy 3 Nitro Phenylacetaldehyde [periplasm] → 4 Hydroxy 3 Nitro Phenylacetaldehyde [cytosol]

6. 4 hydroxyphenylacetaldehyde transport (4HOXPACDtpp)
   4-Hydroxyphenylacetaldehyde [periplasm] → 4-Hydroxyphenylacetaldehyde [cytosol]

7. 3 4 dihydroxyphenylacetaldehyde transport (34DHPHAtpp)
   3,4-Dihydroxyphenylacetaldehyde [periplasm] → 3,4-Dihydroxyphenylacetaldehyde [cytosol]

8. lipidA  A Structure  transport via ABC system  periplasm (LIPAAabcpp)
   ATP [cytosol] + H2O [cytosol] + KDO 2 lipid A [cytosol] → ADP [cytosol] + H+ [cytosol] + KDO 2 lipid A [periplasm] + Phosphate [cytosol]
   Genes: ECOLC_RS14410

9. lipidA  B Structure  transport via ABC system  periplasm (LIPABabcpp)
   ATP [cytosol] + H2O [cytosol] + KDO 2 lipid A with laurate [cytosol] → ADP [cytosol] + H+ [cytosol] + KDO 2 lipid A with laurate [periplasm] + Phosphate [cytosol]
   Genes: ECOLC_RS14410

10. core oligosaccharide lipid A transport via ABC system periplasm (COLIPABabcpp)
   ATP [cytosol] + Core oligosaccharide lipid A with laurate [cytosol] + H2O [cytosol] → ADP [cytosol] + Core oligosaccharide lipid A with laurate [periplasm] + H+ [cytosol] + Phosphate [cytosol]
   Genes: ECOLC_RS14410

11. lipid II flippase (LIPIDIIFLIP)
   Undecaprenyl-diphospho-N-acetylmuramoyl-(N-acetylglucosamine)-L-ala-D-glu-meso-2,6-diaminopimeloyl-D-ala-D-ala [cytosol] → Undecaprenyl-diphospho-N-acetylmuramoyl-(N-acetylglucosamine)-L-ala-D-glu-meso-2,6-diaminopimeloyl-D-ala-D-ala [periplasm]
   Genes: ECOLC_RS13575

12. Lipid A transport via vector periplasm to extracellular (LIPAt2ex)
   KDO 2 lipid A [periplasm] → Periplasmic lipid A binding protein [periplasm] + KDO(2)-lipid (A) [extracellular space]
   Genes: ECOLC_RS19330 and ECOLC_RS16175

13. phosphoethanolamine Lipid A transport via vector periplasm to extracellular (ENLIPAt2ex)
   Phosphoethanolamine KDO 2 lipid A [periplasm] → Periplasmic lipid A binding protein [periplasm] + Phosphoethanolamine KDO(2)-lipid (A) [extracellular space]
   Genes: ECOLC_RS19330 and ECOLC_RS16175

14. lipid IVa transport (LIP4Atppi)
   2,3,2'3'-Tetrakis(beta-hydroxymyristoyl)-D-glucosaminyl-1,6-beta-D-glucosamine 1,4'-bisphosphate [cytosol] → 2,3,2'3'-Tetrakis(beta-hydroxymyristoyl)-D-glucosaminyl-1,6-beta-D-glucosamine 1,4'-bisphosphate [periplasm]
   Genes: ECOLC_RS01025 or ECOLC_RS14410

15. Lipid IVa transport via vector periplasm to extracellular (LIPIDAt2ex)
   2 3 2'3' Tetrakis beta hydroxymyristoyl D glucosaminyl 1 6 beta D glucosamine 1 4' bisphosphate [periplasm] → Periplasmic lipid A binding protein [periplasm] + 2,3,2'3'-Tetrakis(beta-hydroxymyristoyl)-D-glucosaminyl-1,6-beta-D-glucosamine 1,4'-bisphosphate [extracellular space]
   Genes: ECOLC_RS19330 and ECOLC_RS16175

16. diphosphoethanolamine lipid IVa transport via vector periplasm to extracellular (14DENLIPIDAt2ex)
   1' 4' bisphosphoethanolamin lipidIVa [periplasm] → 1' 4' bisphosphoethanolamin lipidIVa [extracellular space] + Periplasmic lipid A binding protein [periplasm]
   Genes: ECOLC_RS19330 and ECOLC_RS16175

17. RXN-1 (APRTO2_1)
   Hydrogen peroxide [cytosol] + H+ [periplasm] + N4 Acetylaminobutanal [cytosol] + Ammonium [cytosol] → N Acetylputrescine [cytosol] + H2O [cytosol] + H+ [cytosol] + O2 [cytosol]
   Genes: tynA

18. RXN-10778 (5HOXINOXDA_1)
   H2O [cytosol] + H+ [periplasm] + O2 [cytosol] + Serotonin [cytosol] → 5-Hydroxyindoleacetaldehyde [cytosol] + Hydrogen peroxide [cytosol] + H+ [cytosol] + Ammonium [cytosol]
   Genes: tynA

19. RXN-10907 (41R2A1H12BOOX_1)
   H2O [cytosol] + H+ [periplasm] + Norepinephrine [cytosol] + O2 [cytosol] → 3,4-Dihydroxymandelaldehyde [cytosol] + Hydrogen peroxide [cytosol] + H+ [cytosol] + Ammonium [cytosol]
   Genes: tynA

20. RXN-1401 (TRYPTAOX_1)
   H2O [cytosol] + H+ [periplasm] + O2 [cytosol] + Tryptamine cytosol [cytosol] → Hydrogen peroxide [cytosol] + H+ [cytosol] + Indole 3 acetaldehyde [cytosol] + Ammonium [cytosol]
   Genes: tynA

21. core oligosaccharide lipid A transport via vector  periplasm to extracellular (COLIPAt2ex)
   Core oligosaccharide lipid A with abundances [periplasm] → Periplasmic lipid A binding protein [periplasm] + Core oligosaccharide lipid A [extracellular space]
   Genes: ECOLC_RS19330 and ECOLC_RS16175

22. O6 antigen  x4  core oligosaccharide lipid A transport  periplasm to extracellular (O6A4COLIPAt2ex)
   O6 antigen x4 core oligosaccharide lipid A [periplasm] → Periplasmic lipid A binding protein [periplasm] + O6 antigen x4 core oligosaccharide lipid A [extracellular space]
   Genes: ECOLC_RS19330 and ECOLC_RS16175

23. enterobacterial common antigen  x4  core oligosaccharide lipid A transport  periplasm to extracellular (ECA4COLIPAt2ex)
   enterobacterial common antigen x4 core oligosaccharide lipid A [periplasm] → Periplasmic lipid A binding protein [periplasm] + (enterobacterial common antigen)x4 core oligosaccharide lipid A [extracellular space]
   Genes: ECOLC_RS19330 and ECOLC_RS16175

24. arabinose modified core oligosaccharide lipid A transport via vector  periplasm to extracellular (ACOLIPAt2ex)
   4 Amino 4 deoxy L arabinose modified core oligosaccharide lipid A [periplasm] → Periplasmic lipid A binding protein [periplasm] + 4-Amino-4-deoxy-L-arabinose modified core oligosaccharide lipid A [extracellular space]
   Genes: ECOLC_RS19330 and ECOLC_RS16175

25. cold Lipid A transport via vector periplasm to extracellular (CLIPAt2ex)
   Cold adapted KDO 2 lipid A [periplasm] → Periplasmic lipid A binding protein [periplasm] + Cold adapted KDO(2)-lipid (A) [extracellular space]
   Genes: ECOLC_RS19330 and ECOLC_RS16175

26. Lipid IVa core transport via vector periplasm to extracellular (LIPIDACOt2ex)
   2 3 2'3' Tetrakis beta hydroxymyristoyl D glucosaminyl 1 6 beta D glucosamine 1 4' bisphosphate [periplasm] → Periplasmic lipid A binding protein [periplasm] + 2 3 2'3' Tetrakis beta hydroxymyristoyl D glucosaminyl 1 6 beta D glucosamine 1 4' bisphosphate [extracellular space]
   Genes: ECOLC_RS19330 and ECOLC_RS16175